MNXR113316: reaction in the MetaNetX namespace

Reaction: (25S)-3-oxocholest-4-en-26-oate (MNXM725965) = androst-4-ene-3,17-dione (MNXM730402)
Not balanced or not checked.

The same reaction in each source database:
- KEGG R09919: Delta4-Dafachronic acid <=> Androstenedione
